Caption: Myristoylated alanine-rich c kinase substrate (MARCKS)-regulated phosphatidylinositol-4,5-bisphosphate (PIP2) and phosphatidylinositol-3,4,5-trisphosphate (PIP3) balance in the modulation of phosphatidylinositol-3-kinase (PI3K)-AKT signaling pathway in normal and lung cancer cells. (A) In its basal state, unphosphorylated MARCKS interacts with PIP2 via phosphorylation site domain (PSD) and prevents its conversion into PIP3 by PI3K. In response to physiologic stimuli, MARCKS is phosphorylated by protein kinase C/Rho kinase, which leads to its dissociation from PIP2, and possibly PI3K, and its translocation into the cytosol, where it participates in granule (mucous) secretion and cytoskeletal remodeling. PI3K converts PIP2 into PIP3, leading to activation of the AKT signaling cascade required for cell growth, survival, and other functions. On dephosphorylation, MARCKS translocates and sequesters PIP2 and phosphatase and tension homolog converts PIP3 to PIP2, thereby restoring normal balance of PIP2/PIP3 pools. (B) In lung cancer cells, MARCKS is persistently hyperphosphorylated through either a PKC-dependent and/or a PKC-independent manner, which causes its cytosolic retention and the accessibility of PIP2 to PI3K. This promotes increased AKT activation, leading to tumor cell growth and acquired resistance. Treatment of cells with the MPS peptide corresponding to MARCKS-PSD binds and sequesters PIP2 and possibly prevents MARCKS phosphorylation, thereby inhibiting AKT activation and tumor cell growth. Thin and thick arrows indicate physiological and pathological levels of signaling, respectively.
Paper: MARCKS Is Marked in Combating Lung Cancer Growth and Acquired Resistance. Sekhar P. Reddy, et al. Am J Respir Crit Care Med. 2014 Nov 15;190(10):1084-1086. PMC4299642, F1
Pathway figure: MARCKS Is Marked in Combating Lung Cancer Growth and Acquired Resistance.
